Type: small molecule
Organism: Homo sapiens

Curated causal relations that act on it:
G6PD (Glucose-6-phosphate 1-dehydrogenase) up-regulates the quantity of [this small molecule] by chemical modification.
  Evidence (PMID 24769394; Homo sapiens): G6PD catalyzes the oxidation of glucose-6-phosphate to 6-phosphogluconate and concomitantly reduces NADP+ to NADPH, which is the rate-limiting and primary control step of the NADPH-generating portion in the PPP. Thus, G6PD acts as a guardian of cellular redox potential during oxidative stress

alpha-D-glucose 6-phosphate(2-) (small molecule) up-regulates the quantity of [this small molecule] as its precursor.
  Evidence (PMID 24769394; Homo sapiens): G6PD catalyzes the oxidation of glucose-6-phosphate to 6-phosphogluconate and concomitantly reduces NADP+ to NADPH, which is the rate-limiting and primary control step of the NADPH-generating portion in the PPP. Thus, G6PD acts as a guardian of cellular redox potential during oxidative stress

PGLS (6-phosphogluconolactonase) down-regulates the quantity of [this small molecule] by chemical modification.
  Evidence (PMID 31586547; Homo sapiens): The second enzyme in the oxiPPP, 6-phosphogluconolactonase (PGLS), converts 6PGL to 6-phosphogluconate (6PG).

Regulated entity: 6-O-phosphono-D-glucono-1,5-lactone
Identifier: CHEBI:16938